Rpl4: innate immunity interactions
Curated in InnateDB. Organism: Mus musculus.

Complex of 12 interactors (physical association). pull down, B cell, B-lymphoma cell line, PMID 21186367
Eed interacts with Rpl4 (physical association). coimmunoprecipitation, stem cell, embryo, PMID 24457600; affinity chromatography technology, PMID 24457600